SynGO synapse annotation of Dock4
GO-CAM causal activity model. Organism: Rattus norvegicus.
Rationale: Figure 1d-j: confocal imaging of immunofluorescence staining for DOCK4, PSD95 (DLG4) and synaptophysin (SYP) in hippocampal neurons showed localization of DOCK4 to the postsynapse. Figure 2d-g, 3: shRNA knockdown of DOCK4 in hippocampal neurons impaired dendritic spine formation. Specific shRNA targeting DOCK4 domains showed that the GEF activity and the proline-rich region are required for Dock4-mediated spine formation. authors conclude: "These results suggest that Dock4 positively regulates dendritic spine formation through activation of Rac in hippocampal neurons.". Experimental description: Results, Figure 1 legend: "Subcellular localization of Dock4 in hippocampal neurons. (A-C) Frozen coronal sections of postnatal day 20 rat brain were incubated with anti-Dock4 antibody, anti-MAP2 antibody, and phalloidin to stain F-actin." antibody: "a mouse monoclonal antibody against Dock4 used for immunoblotting and immunostaining (R6Y; Supplemental Figure S1B)"
Gene products: Dock4

Annotated activities:
1. activity of Dock4 [RNAi, cell-based assay, confocal microscopy, immunodetection assay: PMID 23536706]
   occurs in: postsynapse (part of glutamatergic synapse (part of hippocampal formation)) [PMID 23536706]